SB 222200
Meriones unguiculatus, Comparative Toxicogenomics Database, MeSH C109112

Interactions in context:
- SB 222200 binds to and results in decreased activity of TACR3 protein (PMID 18930726)

Effects on cell and tissue processes:
- SB 222200 inhibits the reaction [senktide results in increased positive regulation of locomotion involved in locomotory behavior], in Brain (PMID 18930726)
